Curated chemical-gene interactions, Comparative Toxicogenomics Database
Organism: organism not stated

The compound results in decreased activity of protein:
- SLC8A1 (PMID 12215493)
- SLC8A3 (PMID 20888801)

Compound: 2-(2-(4-(4-nitrobenzyloxy)phenyl)ethyl)isothiourea methanesulfonate (MeSH C101670)
